YWHAZ
Type: protein
Organism: Homo sapiens
Identifier: P63104
Protein name: 14-3-3 protein zeta/delta

Curated causal relations that act on it:
1. PIM1 (Serine/threonine-protein kinase pim-1) up-regulates the activity of YWHAZ by phosphorylation at Ser64 (SSWRVVSsIEQKTEG).
  Evidence (PMID 34697370; Homo sapiens, LNCaP cell): PIM1 phosphorylates the AR and 14-3-3 ζ and coordinates their interaction. PIM1 phosphorylation of the AR and 14-3-3 ζ enhances their interaction and shifts their occupancy on chromatin, resulting in 14-3-3 ζ co-regulation of AR, likely by recruiting other AR co-regulators such as hnRNPK and TRIM28.
2. CSNK1A1 (Casein kinase I isoform alpha) down-regulates the activity of YWHAZ by phosphorylation at Thr232 (LTLWTSDtQGDEAEA).
  Evidence (PMID 9360956; Homo sapiens, HEK-293 cell): This protein kinase has been identified as casein kinase Ialpha (CKIalpha) by peptide mapping analysis and sequencing. Among mammalian 14-3-3, only 14-3-3 tau possesses a phosphorylatable residue at the same position (Ser-233), and we show that this residue is also phosphorylated by CKI. In addition, we show that 14-3-3 zeta is exclusively phosphorylated on Thr-233 in human embryonic kidney 293 cells. The residue 233 is located within a region shown to be important for the association of 14-3-3 to target proteins.   We have now shown that in vivo phosphorylation of 14-3-3 zeta at the CKIalpha site (Thr-233) negatively regulates its binding to c-Raf, and may be important in Raf-mediated signal transduction.
3. JNK (protein family: MAPK8, MAPK9, MAPK10) down-regulates YWHAZ by phosphorylation.
  Evidence (PMID 15071501; Homo sapiens; Ser residues in the reagion between alpha-helices 7 and 8, JNK3 is essential for apoptosis of hippocampal neurons): Jnk phosphorylates 14-3-3zetaat ser-184 and 14-3-3sigmaat ser-190
4. MAPK10 (Mitogen-activated protein kinase 10) down-regulates YWHAZ by phosphorylation at Ser184 (FYYEILNsPEKACSL).
  Evidence (PMID 15071501; Homo sapiens; Ser residues in the reagion between alpha-helices 7 and 8, JNK3 is essential for apoptosis of hippocampal neurons): Jnk phosphorylates 14-3-3zetaat ser-184 and 14-3-3sigmaat ser-190
5. MAPK8 (Mitogen-activated protein kinase 8) down-regulates YWHAZ by phosphorylation at Ser184 (FYYEILNsPEKACSL).
  Evidence (PMID 15071501; Homo sapiens; JNK1 and JNK2 are required for apoptosis of thymocites,Ser residues in the reagion between alpha-helices 7 and 8.): Jnk phosphorylated 14-3-3 at ser-184 and 14-3-3 at ser-186 both in vitro and in vivo, and such phosphorylation reduced the affinity of 14-3-3 proteins for bax
6. MAPK9 (Mitogen-activated protein kinase 9) down-regulates YWHAZ by phosphorylation at Ser184 (FYYEILNsPEKACSL).
  Evidence (PMID 15071501; Homo sapiens): Jnk phosphorylates 14-3-3zetaat ser-184 and 14-3-3sigmaat ser-188
7. MAPKAPK2 (MAP kinase-activated protein kinase 2) down-regulates the activity of YWHAZ by phosphorylation at Ser58 (VVGARRSsWRVVSSI).
  Evidence (PMID 12861023; Homo sapiens, HEK-293 cell): We confirmed that MAPKAPK2 interacted with and phosphorylated 14-3-3zeta in vitro and in HEK293 cells. Mutation analysis showed that MAPKAPK2 phosphorylated 14-3-3zeta at Ser-58. S58D mutation significantly impaired both 14-3-3zeta dimerization and binding to Raf-1.
8. PRKACA (cAMP-dependent protein kinase catalytic subunit alpha) down-regulates the activity of YWHAZ by phosphorylation at Ser58 (VVGARRSsWRVVSSI).
  Evidence (PMID 16376338; Homo sapiens): Phosphorylation by pka leads to modulation of 14-3-3zeta dimerization and affect its interaction with partner proteins. Substitution of ser58 to ala completely abolished phosphorylation of 14-3-3zeta by pka.
9. PRKCD (Protein kinase C delta type) down-regulates the activity of YWHAZ by phosphorylation at Ser58 (VVGARRSsWRVVSSI).
  Evidence (PMID 12861023; Homo sapiens): We confirmed that MAPKAPK2 interacted with and phosphorylated 14-3-3zeta in vitro and in HEK293 cells.   Experimentally, S58D mutation significantly impaired both 14-3-3zeta dimerization and binding to Raf-1.
10. AKT (protein family: AKT1, AKT2, AKT3) acts, with unknown effect, on YWHAZ by phosphorylation at Ser58 (VVGARRSsWRVVSSI).
  Evidence (PMID 11956222; Homo sapiens, HEK-293 cell): Ese data indicate that pkb/akt phosphorylates ser-58 on 14-3-3zeta both in vitro and in intact cells. The functional relevance of this phosphorylation remains to be determined.
11. AKT1 (RAC-alpha serine/threonine-protein kinase) acts, with unknown effect, on YWHAZ by phosphorylation at Ser58 (VVGARRSsWRVVSSI).
  Evidence (PMID 11956222; Homo sapiens, HEK-293 cell): Ese data indicate that pkb/akt phosphorylates ser-58 on 14-3-3zeta both in vitro and in intact cells. The functional relevance of this phosphorylation remains to be determined.
12. BCR (Breakpoint cluster region protein) acts, with unknown effect, on YWHAZ by phosphorylation at Thr232 (LTLWTSDtQGDEAEA).
  Evidence (PMID 16045749; in vitro): We show here that BCR interacts with at least five isoforms of 14-3-3 in vivo and phosphorylates 14-3-3tau on Ser233 and to a lesser extent 14-3-3zeta on Thr233